Nlrp1a: innate immunity interactions
Curated in InnateDB. Organism: Mus musculus.

- Srebf1 interacts with Nlrp1a (transcriptional regulation; Srebf1 dna, Nlrp1a dna). chromatin immunoprecipitation assay, macrophage, bone marrow, PMID 21531336